MNXR199423: UDP-N-acetylmuramoyl-tripeptide--D-alanyl-D-alanine ligase

Reaction: UDP-N-acetyl-alpha-D-muramoyl-L-alanyl-gamma-D-glutamyl-meso-2,6-diaminopimelate + ATP + D-alanyl-(R)-lactate = UDP-N-acetyl-alpha-D-muramoyl-L-alanyl-gamma-D-glutamyl-meso-2,6-diaminopimeloyl-D-alanyl-D-lactate + H(+) + ADP + phosphate
Mass and charge balanced.
Compounds:
- UDP-N-acetyl-alpha-D-muramoyl-L-alanyl-gamma-D-glutamyl-meso-2,6-diaminopimelate (MNXM1446; chebi:83905), C35H51N7O26P2, charge -4, SMILES CC(=O)N[C@H]1[C@@H](OP(=O)([O-])OP(=O)([O-])OC[C@H]2O[C@@H](N3C=CC(=O)NC3=O)[C@H](O)[C@@H]2O)O[C@H](CO)[C@@H](O)[C@@H]1O[C@H](C)C(=O)N[C@@H](C)C(=O)N[C@H](CCC(=O)N[C@@H](CCC[C@@H]([NH3+])C(=O)[O-])C(=O)[O-])C(=O)[O-]
- ATP (MNXM3; chebi:30616), C10H12N5O13P3, charge -4, SMILES NC1=NC=NC2=C1N=CN2[C@@H]1O[C@H](COP(=O)([O-])OP(=O)([O-])OP(=O)([O-])[O-])[C@@H](O)[C@H]1O
- D-alanyl-(R)-lactate (MNXM8485; chebi:61166), C6H11NO4, charge 0, SMILES C[C@@H]([NH3+])C(=O)O[C@H](C)C(=O)[O-]
- UDP-N-acetyl-alpha-D-muramoyl-L-alanyl-gamma-D-glutamyl-meso-2,6-diaminopimeloyl-D-alanyl-D-lactate (MNXM1559548; metacycM:CPD-24846), C41H60N8O29P2, charge -4, SMILES CC(=O)N[C@H]1[C@@H](OP(=O)([O-])OP(=O)([O-])OC[C@H]2O[C@@H](N3C=CC(=O)NC3=O)[C@H](O)[C@@H]2O)O[C@H](CO)[C@@H](O)[C@@H]1O[C@H](C)C(=O)N[C@@H](C)C(=O)N[C@H](CCC(=O)N[C@@H](CCC[C@@H]([NH3+])C(=O)[O-])C(=O)N[C@H](C)C(=O)O[C@H](C)C(=O)[O-])C(=O)[O-]
- H(+) (MNXM1; mnx:PROTON), H, charge 1, SMILES [H+]
- ADP (MNXM40333; chebi:456216), C10H12N5O10P2, charge -3, SMILES NC1=NC=NC2=C1N=CN2[C@@H]1O[C@H](COP(=O)([O-])OP(=O)([O-])[O-])[C@@H](O)[C@H]1O
- phosphate (MNXM9; chebi:43474), HO4P, charge -2, SMILES [H]OP(=O)([O-])[O-]
EC numbers: 6.3.2.10 (UDP-N-acetylmuramoyl-tripeptide--D-alanyl-D-alanine ligase)

The same reaction in each source database:
- MetaCyc RXN-22608: UDP-MurNAc-L-Ala-gamma-D-Glu-meso-DAP + D-alanyl-D-lactate + ATP => UDP-N-acetyl-alpha-D-muramoyl-L-alanyl-gamma-D-glutamyl-meso-2,6-diaminopimeloyl-D-alanyl-D-lactate + ADP + phosphate + H+
